L-homomethionine biosynthesis

Source: MetaCyc pathway diagram

Identifier: PWY-1186

Processes:
1. acetyl-CoA + 4-(methylsulfanyl)-2-oxobutanoate + H2O => H+ + coenzyme A + 2-[(2'-methylsulfanyl)ethyl]malate
   catalysed by: methylthioalkylmalate synthase (needs or is activated by ATP [chloroplast], ADP [chloroplast], L-dithiothreitol [chloroplast], Mn2+ [chloroplast]) (inhibited by iodoacetamide [chloroplast]); methylthioalkylmalate synthase [plastid stroma]
2. 2-[(2'-methylsulfanyl)ethyl]malate => 2-[(2'-methylthio)ethyl]maleate + H2O
3. 2-[(2'-methylthio)ethyl]maleate + H2O => 3-[(2'-methylthio)ethyl]malate
4. 3-[(2'-methylthio)ethyl]malate + NAD+ => 2-[2-(methylthio)ethyl]-3-oxobutanedioate + NADH + H+
5. 2-[2-(methylthio)ethyl]-3-oxobutanedioate + H+ => CO2 + 5-(methylthio)-2-oxopentanoate
6. 5-(methylthio)-2-oxopentanoate + a proteinogenic amino acid <=> L-homomethionine + a 2-oxo carboxylate
   catalysed by: branched-chain aminotransferase
7. met + a 2-oxo carboxylate <=> a proteinogenic amino acid + 4-(methylsulfanyl)-2-oxobutanoate
   catalysed by: YbdL; TyrB (needs or is activated by PLP) (inhibited by carboxymethoxylamine, L-canaline); At3g19710; MtnE
